Organism: Shigella flexneri

Member: L-fucose mutarotase, gene fucU (SF2818), UniProt Q83QC7, EC 5.1.3.29
  alpha-L-fucose = beta-L-fucose [RHEA:25580]
  Location: Cytoplasm
  Evidence for the pathway: by sequence model

Pathway: L-fucose metabolism (carbohydrate metabolism) in Shigella flexneri.
